Relations of Homo sapiens ROPN1L in Comparative Toxicogenomics Database, through Pathway Commons
This database curates links between chemicals and genes. Its gene-to-gene pairs are inferred by rule, often only because both genes are linked to the same chemical, so the cited papers may not show a direct effect.

ROPN1L is affected by 2-palmitoylglycerol [PMID 37199045]; CGP 52608 [PMID 28238834]; FREE Fe [PMID 20368581]; Iron [PMID 20368581]; N(alpha)-methyl-L-tryptophan [PMID 31054353]; all-trans-retinoic acid [PMID 23830798, 33167477]; benzo[a]pyrene [PMID 32234424]; bisphenol A [PMID 31601247]; cisplatin [PMID 27392435]; genistein [PMID 18847459]; nickel sulfate [PMID 22714537]; ozone [PMID 35430440]; potassium chromate [PMID 22714537]; trichostatin A [PMID 28542535]; valproic acid [PMID 21427059, 28001369].
ROPN1L is in a complex with RORA.